MNXR170666: beta-1,3-galactosyl-O-glycosyl-glycoprotein beta-1,6-N-acetylglucosaminyltransferase

Reaction: a 3-O-[beta-D-galactosyl-(1->3)-N-acetyl-alpha-D-galactosaminyl]-L-threonyl-[protein] (MNXM1090780) + UDP-N-acetyl-alpha-D-glucosamine (MNXM1104529) = a 3-O-{beta-D-galactosyl-(1->3)-[N-acetyl-beta-D-glucosaminyl-(1->6)]-N-acetyl-alpha-D-galactosaminyl}-L-threonyl-[protein] (MNXM1090887) + UDP (MNXM1102128)
Not balanced or not checked.
EC numbers: 2.4.1.102 (beta-1,3-galactosyl-O-glycosyl-glycoprotein beta-1,6-N-acetylglucosaminyltransferase)

The same reaction in each source database:
- Rhea 56216: a 3-O-[beta-D-galactosyl-(1->3)-N-acetyl-alpha-D-galactosaminyl]-L-threonyl-[protein] + UDP-N-acetyl-alpha-D-glucosamine = a 3-O-{beta-D-galactosyl-(1->3)-[N-acetyl-beta-D-glucosaminyl-(1->6)]-N-acetyl-alpha-D-galactosaminyl}-L-threonyl-[protein] + UDP + H(+)
